Synthesis of dolichyl-phosphate-glucose

Organism: Homo sapiens
Source: Reactome R-HSA-480985; GO: protein N-linked glycosylation (GO:0006487)

Dolichyl-phosphate-glucose functions as a donor of glucose groups in reactions including three steps of N-glycan precursor biosynthesis. Dolichyl-phosphate-glucose itself is synthesized from UDP-glucose and dolichol phosphate on the cytosolic face of the endoplasmic reticulum membrane, then flipped to the luminal surface of that membrane.

Parent pathway: Synthesis of substrates in N-glycan biosythesis

Steps in order:

Reaction 1: NUDT14 hydrolyses UDP-Glc to G1P and UMP
H2O + UDP-Glc => UMP + G1P + 2 H+
Compartment: cytosol
Catalysed by: NUDT14, UDP-sugar diphosphatase activity (EC 3.6.1.45)
Uridine diphosphate glucose pyrophosphatase (NUDT14) is a member of the Nudix hydrolase family, a ubiquitously distributed group of nucleotide pyrophosphatases. NUDT14 hydrolyses UDP-glucose (UDP-Glc) to glucose 1-phosphate (G1P) and UMP. UDP-Glc is a sugar donor in many glycosylation reactions and in glycogen synthesis, and a cytosolic pyrophosphatase such as NUDT14 could play a role in regulating these reactions (Yagi et al. 2003).
Where:
  UDP-Glc = UDP-alpha-D-glucose(2-)
  UMP = uridine 5'-monophosphate(2-)
  G1P = alpha-D-glucose 1-phosphate(2-)
PMID: 12429023
Leads to: step 2

Reaction 2: Synthesis of dolichyl-phosphate-glucose
DOLP [cytoplasmic side of endoplasmic reticulum membrane] + UDP-Glc [cytosol] => DbGP [cytoplasmic side of endoplasmic reticulum membrane] + UDP [cytosol]
Catalysed by: ALG5 [endoplasmic reticulum membrane], dolichyl-phosphate beta-glucosyltransferase activity (EC 2.4.1.117)
Dolichyl-phosphate beta-glucosyltransferase (ALG5) associated with the endoplasmic reticulum (ER) membrane catalyzes the reaction of cytosolic UDP-glucose with dolichyl phosphate exposed on the cytosolic face of the ER membrane to form Dolichyl-P-glucose with its glucose moiety oriented toward the cytosol (Imbach T et al, 1999).
Where:
  DOLP = dolichyl phosphate(2-)
  DbGP = dolichyl beta-D-glucosyl phosphate(1-)
PMID: 10359825
Leads to: step 3

Reaction 3: Flipping of dolichyl-phosphate-glucose into the ER lumen
DbGP [cytoplasmic side of endoplasmic reticulum membrane] => DbGP [lumenal side of endoplasmic reticulum membrane]
Dolichyl-phosphate-glucose is flipped toward the luminal side of the ER membrane (Imbach T et al, 1999). The exact mechanism and proteins involved in this step are not clear yet, but it is known that it must be carried out by a different flippase than the one that catalyzes the flipping of the N-glycan precursor (Sanyal S et al, 2008).
PMID: 18597486, 10359825

Participating genes (2): ALG5, NUDT14